MNXR203183: reaction in the MetaNetX namespace

Reaction: tRNA(Leu) + tRNA(Arg) + cyclo(L-arginyl-L-leucyl) = L-Leucyl-tRNA(Leu) + L-Arginyl-tRNA(Arg)
Not balanced or not checked.
Compounds:
- tRNA(Leu) (MNXM1091234; rheaG:9613)
- tRNA(Arg) (MNXM1091268; rheaG:9658)
- cyclo(L-arginyl-L-leucyl) (MNXM1411717; chebi:231492), C12H24N5O2, charge 1, SMILES CC(C)C[C@@H]1NC(=O)[C@H](CCCNC(N)=[NH2+])NC1=O
- L-Leucyl-tRNA(Leu) (MNXM739505; biggM:leutrna), C16H24N6O4*, charge 1, SMILES [*]CC1OC(N2C=NC3=C2N=CN=C3N)C(OC(=O)C([NH3+])CC(C)C)C1O
- L-Arginyl-tRNA(Arg) (MNXM741229; biggM:argtrna), C16H26N9O4*, charge 2, SMILES [*]CC1OC(N2C=NC3=C2N=CN=C3N)C(OC(=O)C([NH3+])CCCNC(N)=[NH2+])C1O

The same reaction in each source database:
- Rhea 80427: L-arginyl-tRNA(Arg) + L-leucyl-tRNA(Leu) = cyclo(L-arginyl-L-leucyl) + tRNA(Arg) + tRNA(Leu) + 2 H(+)
